Automatic matches of the figure's words to Homo sapiens gene names (unchecked): PHGDH, PSAT1, PSPH, DHFR

Caption: The serine synthesis pathway (SSP) uses glycolytic intermediate 3-phosphoglycerate (3-PG) in three sequential reactions to generate serine. First, phosphoglycerate dehydrogenase (PHGDH) catalyses the NAD+-dependent oxidation of 3-PG to 3-phosphohydroxypyruvate (3-PHP). Second, phosphoserine aminotransferase 1 (PSAT1) converts 3-PHP into 3-phosphoserine (3-PS) in a glutamate-dependent transamination reaction. Third, phosphoserine phosphatase (PSPH) generates serine through hydrolysis of 3-PS. Serine hydroxymethyltransferase (SHMT) converts serine into glycine by donating a one-carbon (1C) unit to tetrahydrofolate (THF). Glycine functions as a precursor for glutathione. Folate is reduced to dihydrofolate (DHF) and THF through dihydrofolate reductase (DHFR)-mediated NADPH-dependent reactions. THF serves as a carrier of 1C unit through the folate cycle. The folate cycle contributes to mitochondrial protein synthesis, NADPH regeneration and nucleotide synthesis. The folate cycle is coupled with the methionine cycle that generates the universal methyl-donor SAM for the methylation of proteins, nucleic acids and lipids and provides cysteine, a precursor of glutathione. Tryptophan, choline, sarcosine, glycine and formate can all generate 1C units
Paper: Cycling back to folate metabolism in cancer. Younghwan Lee, et al. Nat Cancer. 2024 May 02;5(5). PMC7616045, F1
Pathway figure: Serine synthesis pathway, folate cycle and methionine cycle
